Isopentenyl diphosphate biosynthesis via DXP pathway in Francisella tularensis subsp. novicida (strain ATCC 15482 / CCUG 33449 / U112)

Class: Isoprenoid biosynthesis

Sub-pathway: isopentenyl diphosphate from 1-deoxy-D-xylulose 5-phosphate
Step 1 of 6: 1-deoxy-D-xylulose 5-phosphate reductoisomerase, gene dxr (FTN_1483), UniProt A0Q7Y5, EC 1.1.1.267
  1-deoxy-D-xylulose 5-phosphate + NADPH + H(+) => 2-C-methyl-D-erythritol 4-phosphate + NADP(+) [RHEA:13717]
  Cofactors: Mg(2+), Mn(2+)
  Evidence for the pathway: by sequence model
Step 3 of 6: 4-diphosphocytidyl-2-C-methyl-D-erythritol kinase, gene ispE (FTN_0146), UniProt A0Q492, EC 2.7.1.148
  4-CDP-2-C-methyl-D-erythritol + ATP = 4-CDP-2-C-methyl-D-erythritol 2-phosphate + ADP + H(+) [RHEA:18437]
  Evidence for the pathway: by sequence model
Step 4 of 6: 2-C-methyl-D-erythritol 2,4-cyclodiphosphate synthase, gene ispF (FTN_1110), UniProt A0Q6Y1, EC 4.6.1.12
  4-CDP-2-C-methyl-D-erythritol 2-phosphate = 2-C-methyl-D-erythritol 2,4-cyclic diphosphate + CMP [RHEA:23864]
  Cofactors: a divalent metal cation
  Evidence for the pathway: by sequence model
Step 5 of 6: 4-hydroxy-3-methylbut-2-en-1-yl diphosphate synthase (flavodoxin), gene ispG (FTN_1076), UniProt A0Q6U8, EC 1.17.7.3
  (2E)-4-hydroxy-3-methylbut-2-enyl diphosphate + oxidized [flavodoxin] + H2O + 2 H(+) = 2-C-methyl-D-erythritol 2,4-cyclic diphosphate + reduced [flavodoxin] [RHEA:43604]
  Cofactors: [4Fe-4S] cluster
  Evidence for the pathway: by sequence model
Step 6 of 6: 4-hydroxy-3-methylbut-2-enyl diphosphate reductase, gene ispH (FTN_0348), UniProt A0Q4T9, EC 1.17.7.4
  isopentenyl diphosphate + 2 oxidized [2Fe-2S]-[ferredoxin] + H2O = (2E)-4-hydroxy-3-methylbut-2-enyl diphosphate + 2 reduced [2Fe-2S]-[ferredoxin] + 2 H(+) [RHEA:24488]
  dimethylallyl diphosphate + 2 oxidized [2Fe-2S]-[ferredoxin] + H2O = (2E)-4-hydroxy-3-methylbut-2-enyl diphosphate + 2 reduced [2Fe-2S]-[ferredoxin] + 2 H(+) [RHEA:24825]
  Cofactors: [4Fe-4S] cluster
  Evidence for the pathway: by sequence model
